Protein ubiquitination: steps and enzymes across species (part 4 of 7)

Class: Protein modification. Curated in 159 organisms.

- Putative RING-H2 finger protein ATL37 (EC 2.3.2.27), 1 protein: S-ubiquitinyl-[E2 ubiquitin-conjugating enzyme]-L-cysteine + [acceptor protein]-L-lysine = [E2 ubiquitin-conjugating enzyme]-L-cysteine + N(6)-ubiquitinyl-[acceptor protein]-L-lysine.
- RING-H2 finger protein ATL38 (EC 2.3.2.27), 1 protein: S-ubiquitinyl-[E2 ubiquitin-conjugating enzyme]-L-cysteine + [acceptor protein]-L-lysine = [E2 ubiquitin-conjugating enzyme]-L-cysteine + N(6)-ubiquitinyl-[acceptor protein]-L-lysine.
- RING-H2 finger protein ATL39 (EC 2.3.2.27), 1 protein: S-ubiquitinyl-[E2 ubiquitin-conjugating enzyme]-L-cysteine + [acceptor protein]-L-lysine = [E2 ubiquitin-conjugating enzyme]-L-cysteine + N(6)-ubiquitinyl-[acceptor protein]-L-lysine.
- E3 ubiquitin-protein ligase ATL4 (EC 2.3.2.27), 1 protein: S-ubiquitinyl-[E2 ubiquitin-conjugating enzyme]-L-cysteine + [acceptor protein]-L-lysine = [E2 ubiquitin-conjugating enzyme]-L-cysteine + N(6)-ubiquitinyl-[acceptor protein]-L-lysine.
- RING-H2 finger protein ATL40 (EC 2.3.2.27), 1 protein: S-ubiquitinyl-[E2 ubiquitin-conjugating enzyme]-L-cysteine + [acceptor protein]-L-lysine = [E2 ubiquitin-conjugating enzyme]-L-cysteine + N(6)-ubiquitinyl-[acceptor protein]-L-lysine.
- E3 ubiquitin-protein ligase ATL41 (EC 2.3.2.27), 1 protein: S-ubiquitinyl-[E2 ubiquitin-conjugating enzyme]-L-cysteine + [acceptor protein]-L-lysine = [E2 ubiquitin-conjugating enzyme]-L-cysteine + N(6)-ubiquitinyl-[acceptor protein]-L-lysine.
- E3 ubiquitin-protein ligase ATL42 (EC 2.3.2.27), 1 protein: S-ubiquitinyl-[E2 ubiquitin-conjugating enzyme]-L-cysteine + [acceptor protein]-L-lysine = [E2 ubiquitin-conjugating enzyme]-L-cysteine + N(6)-ubiquitinyl-[acceptor protein]-L-lysine.
- RING-H2 finger protein ATL43 (EC 2.3.2.27), 1 protein: S-ubiquitinyl-[E2 ubiquitin-conjugating enzyme]-L-cysteine + [acceptor protein]-L-lysine = [E2 ubiquitin-conjugating enzyme]-L-cysteine + N(6)-ubiquitinyl-[acceptor protein]-L-lysine.
- Probable E3 ubiquitin-protein ligase ATL44 (EC 2.3.2.27), 1 protein: S-ubiquitinyl-[E2 ubiquitin-conjugating enzyme]-L-cysteine + [acceptor protein]-L-lysine = [E2 ubiquitin-conjugating enzyme]-L-cysteine + N(6)-ubiquitinyl-[acceptor protein]-L-lysine.
- Probable E3 ubiquitin-protein ligase ATL45 (EC 2.3.2.27), 1 protein: S-ubiquitinyl-[E2 ubiquitin-conjugating enzyme]-L-cysteine + [acceptor protein]-L-lysine = [E2 ubiquitin-conjugating enzyme]-L-cysteine + N(6)-ubiquitinyl-[acceptor protein]-L-lysine.
- RING-H2 finger protein ATL46 (EC 2.3.2.27), 1 protein: S-ubiquitinyl-[E2 ubiquitin-conjugating enzyme]-L-cysteine + [acceptor protein]-L-lysine = [E2 ubiquitin-conjugating enzyme]-L-cysteine + N(6)-ubiquitinyl-[acceptor protein]-L-lysine.
- RING-H2 finger protein ATL47 (EC 2.3.2.27), 1 protein: S-ubiquitinyl-[E2 ubiquitin-conjugating enzyme]-L-cysteine + [acceptor protein]-L-lysine = [E2 ubiquitin-conjugating enzyme]-L-cysteine + N(6)-ubiquitinyl-[acceptor protein]-L-lysine.
- RING-H2 finger protein ATL48 (EC 2.3.2.27), 1 protein: S-ubiquitinyl-[E2 ubiquitin-conjugating enzyme]-L-cysteine + [acceptor protein]-L-lysine = [E2 ubiquitin-conjugating enzyme]-L-cysteine + N(6)-ubiquitinyl-[acceptor protein]-L-lysine.
- Putative RING-H2 finger protein ATL49 (EC 2.3.2.27), 1 protein: S-ubiquitinyl-[E2 ubiquitin-conjugating enzyme]-L-cysteine + [acceptor protein]-L-lysine = [E2 ubiquitin-conjugating enzyme]-L-cysteine + N(6)-ubiquitinyl-[acceptor protein]-L-lysine.
- RING-H2 finger protein ATL5 (EC 2.3.2.27), 1 protein: S-ubiquitinyl-[E2 ubiquitin-conjugating enzyme]-L-cysteine + [acceptor protein]-L-lysine = [E2 ubiquitin-conjugating enzyme]-L-cysteine + N(6)-ubiquitinyl-[acceptor protein]-L-lysine.
- Putative RING-H2 finger protein ATL50 (EC 2.3.2.27), 1 protein: S-ubiquitinyl-[E2 ubiquitin-conjugating enzyme]-L-cysteine + [acceptor protein]-L-lysine = [E2 ubiquitin-conjugating enzyme]-L-cysteine + N(6)-ubiquitinyl-[acceptor protein]-L-lysine.
- RING-H2 finger protein ATL51 (EC 2.3.2.27), 1 protein: S-ubiquitinyl-[E2 ubiquitin-conjugating enzyme]-L-cysteine + [acceptor protein]-L-lysine = [E2 ubiquitin-conjugating enzyme]-L-cysteine + N(6)-ubiquitinyl-[acceptor protein]-L-lysine.
- RING-H2 finger protein ATL52 (EC 2.3.2.27), 1 protein: S-ubiquitinyl-[E2 ubiquitin-conjugating enzyme]-L-cysteine + [acceptor protein]-L-lysine = [E2 ubiquitin-conjugating enzyme]-L-cysteine + N(6)-ubiquitinyl-[acceptor protein]-L-lysine.
- Putative RING-H2 finger protein ATL53 (EC 2.3.2.27), 1 protein: S-ubiquitinyl-[E2 ubiquitin-conjugating enzyme]-L-cysteine + [acceptor protein]-L-lysine = [E2 ubiquitin-conjugating enzyme]-L-cysteine + N(6)-ubiquitinyl-[acceptor protein]-L-lysine.
- RING-H2 finger protein ATL54 (EC 2.3.2.27), 1 protein: S-ubiquitinyl-[E2 ubiquitin-conjugating enzyme]-L-cysteine + [acceptor protein]-L-lysine = [E2 ubiquitin-conjugating enzyme]-L-cysteine + N(6)-ubiquitinyl-[acceptor protein]-L-lysine.
- RING-H2 finger protein ATL56 (EC 2.3.2.27), 1 protein: S-ubiquitinyl-[E2 ubiquitin-conjugating enzyme]-L-cysteine + [acceptor protein]-L-lysine = [E2 ubiquitin-conjugating enzyme]-L-cysteine + N(6)-ubiquitinyl-[acceptor protein]-L-lysine.
- RING-H2 finger protein ATL57 (EC 2.3.2.27), 1 protein: S-ubiquitinyl-[E2 ubiquitin-conjugating enzyme]-L-cysteine + [acceptor protein]-L-lysine = [E2 ubiquitin-conjugating enzyme]-L-cysteine + N(6)-ubiquitinyl-[acceptor protein]-L-lysine.
- RING-H2 finger protein ATL58 (EC 2.3.2.27), 1 protein: S-ubiquitinyl-[E2 ubiquitin-conjugating enzyme]-L-cysteine + [acceptor protein]-L-lysine = [E2 ubiquitin-conjugating enzyme]-L-cysteine + N(6)-ubiquitinyl-[acceptor protein]-L-lysine.
- E3 ubiquitin-protein ligase ATL59 (EC 2.3.2.27), 1 protein: S-ubiquitinyl-[E2 ubiquitin-conjugating enzyme]-L-cysteine + [acceptor protein]-L-lysine = [E2 ubiquitin-conjugating enzyme]-L-cysteine + N(6)-ubiquitinyl-[acceptor protein]-L-lysine.
- E3 ubiquitin-protein ligase ATL6 (EC 2.3.2.27), 1 protein: S-ubiquitinyl-[E2 ubiquitin-conjugating enzyme]-L-cysteine + [acceptor protein]-L-lysine = [E2 ubiquitin-conjugating enzyme]-L-cysteine + N(6)-ubiquitinyl-[acceptor protein]-L-lysine.
- RING-H2 finger protein ATL60 (EC 2.3.2.27), 1 protein: S-ubiquitinyl-[E2 ubiquitin-conjugating enzyme]-L-cysteine + [acceptor protein]-L-lysine = [E2 ubiquitin-conjugating enzyme]-L-cysteine + N(6)-ubiquitinyl-[acceptor protein]-L-lysine.
- Putative RING-H2 finger protein ATL61 (EC 2.3.2.27), 1 protein: S-ubiquitinyl-[E2 ubiquitin-conjugating enzyme]-L-cysteine + [acceptor protein]-L-lysine = [E2 ubiquitin-conjugating enzyme]-L-cysteine + N(6)-ubiquitinyl-[acceptor protein]-L-lysine.
- Putative RING-H2 finger protein ATL62 (EC 2.3.2.27), 1 protein: S-ubiquitinyl-[E2 ubiquitin-conjugating enzyme]-L-cysteine + [acceptor protein]-L-lysine = [E2 ubiquitin-conjugating enzyme]-L-cysteine + N(6)-ubiquitinyl-[acceptor protein]-L-lysine.
- RING-H2 finger protein ATL63 (EC 2.3.2.27), 1 protein: S-ubiquitinyl-[E2 ubiquitin-conjugating enzyme]-L-cysteine + [acceptor protein]-L-lysine = [E2 ubiquitin-conjugating enzyme]-L-cysteine + N(6)-ubiquitinyl-[acceptor protein]-L-lysine.
- RING-H2 finger protein ATL64 (EC 2.3.2.27), 1 protein: S-ubiquitinyl-[E2 ubiquitin-conjugating enzyme]-L-cysteine + [acceptor protein]-L-lysine = [E2 ubiquitin-conjugating enzyme]-L-cysteine + N(6)-ubiquitinyl-[acceptor protein]-L-lysine.
- RING-H2 finger protein ATL65 (EC 2.3.2.27), 1 protein: S-ubiquitinyl-[E2 ubiquitin-conjugating enzyme]-L-cysteine + [acceptor protein]-L-lysine = [E2 ubiquitin-conjugating enzyme]-L-cysteine + N(6)-ubiquitinyl-[acceptor protein]-L-lysine.
- RING-H2 finger protein ATL66 (EC 2.3.2.27), 1 protein: S-ubiquitinyl-[E2 ubiquitin-conjugating enzyme]-L-cysteine + [acceptor protein]-L-lysine = [E2 ubiquitin-conjugating enzyme]-L-cysteine + N(6)-ubiquitinyl-[acceptor protein]-L-lysine.
- RING-H2 finger protein ATL67 (EC 2.3.2.27), 1 protein: S-ubiquitinyl-[E2 ubiquitin-conjugating enzyme]-L-cysteine + [acceptor protein]-L-lysine = [E2 ubiquitin-conjugating enzyme]-L-cysteine + N(6)-ubiquitinyl-[acceptor protein]-L-lysine.
- RING-H2 finger protein ATL68 (EC 2.3.2.27), 1 protein: S-ubiquitinyl-[E2 ubiquitin-conjugating enzyme]-L-cysteine + [acceptor protein]-L-lysine = [E2 ubiquitin-conjugating enzyme]-L-cysteine + N(6)-ubiquitinyl-[acceptor protein]-L-lysine.
- Putative RING-H2 finger protein ATL69 (EC 2.3.2.27), 1 protein: S-ubiquitinyl-[E2 ubiquitin-conjugating enzyme]-L-cysteine + [acceptor protein]-L-lysine = [E2 ubiquitin-conjugating enzyme]-L-cysteine + N(6)-ubiquitinyl-[acceptor protein]-L-lysine.
- RING-H2 finger protein ATL7 (EC 2.3.2.27), 1 protein: S-ubiquitinyl-[E2 ubiquitin-conjugating enzyme]-L-cysteine + [acceptor protein]-L-lysine = [E2 ubiquitin-conjugating enzyme]-L-cysteine + N(6)-ubiquitinyl-[acceptor protein]-L-lysine.
- RING-H2 finger protein ATL70 (EC 2.3.2.27), 1 protein: S-ubiquitinyl-[E2 ubiquitin-conjugating enzyme]-L-cysteine + [acceptor protein]-L-lysine = [E2 ubiquitin-conjugating enzyme]-L-cysteine + N(6)-ubiquitinyl-[acceptor protein]-L-lysine.
- Putative RING-H2 finger protein ATL71 (EC 2.3.2.27), 1 protein: S-ubiquitinyl-[E2 ubiquitin-conjugating enzyme]-L-cysteine + [acceptor protein]-L-lysine = [E2 ubiquitin-conjugating enzyme]-L-cysteine + N(6)-ubiquitinyl-[acceptor protein]-L-lysine.
- RING-H2 finger protein ATL72 (EC 2.3.2.27), 1 protein: S-ubiquitinyl-[E2 ubiquitin-conjugating enzyme]-L-cysteine + [acceptor protein]-L-lysine = [E2 ubiquitin-conjugating enzyme]-L-cysteine + N(6)-ubiquitinyl-[acceptor protein]-L-lysine.
- RING-H2 finger protein ATL73 (EC 2.3.2.27), 1 protein: S-ubiquitinyl-[E2 ubiquitin-conjugating enzyme]-L-cysteine + [acceptor protein]-L-lysine = [E2 ubiquitin-conjugating enzyme]-L-cysteine + N(6)-ubiquitinyl-[acceptor protein]-L-lysine.
- RING-H2 finger protein ATL74 (EC 2.3.2.27), 1 protein: S-ubiquitinyl-[E2 ubiquitin-conjugating enzyme]-L-cysteine + [acceptor protein]-L-lysine = [E2 ubiquitin-conjugating enzyme]-L-cysteine + N(6)-ubiquitinyl-[acceptor protein]-L-lysine.
- RING-H2 finger protein ATL75 (EC 2.3.2.27), 1 protein: S-ubiquitinyl-[E2 ubiquitin-conjugating enzyme]-L-cysteine + [acceptor protein]-L-lysine = [E2 ubiquitin-conjugating enzyme]-L-cysteine + N(6)-ubiquitinyl-[acceptor protein]-L-lysine.
- E3 ubiquitin-protein ligase ATL76 (EC 2.3.2.27), 1 protein: S-ubiquitinyl-[E2 ubiquitin-conjugating enzyme]-L-cysteine + [acceptor protein]-L-lysine = [E2 ubiquitin-conjugating enzyme]-L-cysteine + N(6)-ubiquitinyl-[acceptor protein]-L-lysine.
- RING-H2 finger protein ATL77 (EC 2.3.2.27), 1 protein: S-ubiquitinyl-[E2 ubiquitin-conjugating enzyme]-L-cysteine + [acceptor protein]-L-lysine = [E2 ubiquitin-conjugating enzyme]-L-cysteine + N(6)-ubiquitinyl-[acceptor protein]-L-lysine.
- RING-H2 finger protein ATL78 (EC 2.3.2.27), 1 protein: S-ubiquitinyl-[E2 ubiquitin-conjugating enzyme]-L-cysteine + [acceptor protein]-L-lysine = [E2 ubiquitin-conjugating enzyme]-L-cysteine + N(6)-ubiquitinyl-[acceptor protein]-L-lysine.
- RING-H2 finger protein ATL79 (EC 2.3.2.27), 1 protein: S-ubiquitinyl-[E2 ubiquitin-conjugating enzyme]-L-cysteine + [acceptor protein]-L-lysine = [E2 ubiquitin-conjugating enzyme]-L-cysteine + N(6)-ubiquitinyl-[acceptor protein]-L-lysine.
- RING-H2 finger protein ATL8 (EC 2.3.2.27), 1 protein: S-ubiquitinyl-[E2 ubiquitin-conjugating enzyme]-L-cysteine + [acceptor protein]-L-lysine = [E2 ubiquitin-conjugating enzyme]-L-cysteine + N(6)-ubiquitinyl-[acceptor protein]-L-lysine.
- RING-H2 finger protein ATL80 (EC 2.3.2.27), 1 protein: S-ubiquitinyl-[E2 ubiquitin-conjugating enzyme]-L-cysteine + [acceptor protein]-L-lysine = [E2 ubiquitin-conjugating enzyme]-L-cysteine + N(6)-ubiquitinyl-[acceptor protein]-L-lysine.
- RING-H2 finger protein ATL81 (EC 2.3.2.27), 1 protein: S-ubiquitinyl-[E2 ubiquitin-conjugating enzyme]-L-cysteine + [acceptor protein]-L-lysine = [E2 ubiquitin-conjugating enzyme]-L-cysteine + N(6)-ubiquitinyl-[acceptor protein]-L-lysine.
- E3 ubiquitin-protein ligase ATL9 (EC 2.3.2.27), 1 protein: S-ubiquitinyl-[E2 ubiquitin-conjugating enzyme]-L-cysteine + [acceptor protein]-L-lysine = [E2 ubiquitin-conjugating enzyme]-L-cysteine + N(6)-ubiquitinyl-[acceptor protein]-L-lysine.
- F-box protein AUF1, 1 protein
- F-box protein AUF2, 1 protein
- BTB/POZ domain-containing protein At1g01640, 1 protein
- BTB/POZ domain-containing protein At1g03010, 1 protein
- BTB/POZ domain-containing protein At1g04390, 1 protein
- E3 ubiquitin-protein ligase At1g12760 (EC 2.3.2.27), 1 protein: S-ubiquitinyl-[E2 ubiquitin-conjugating enzyme]-L-cysteine + [acceptor protein]-L-lysine = [E2 ubiquitin-conjugating enzyme]-L-cysteine + N(6)-ubiquitinyl-[acceptor protein]-L-lysine.
- Zinc finger protein BRUTUS-like At1g18910, 1 protein
- Putative F-box/kelch-repeat protein At1g20940, 1 protein
- BTB/POZ domain-containing protein At1g21780, 1 protein
- BTB/POZ domain-containing protein At1g30440, 1 protein
- BTB/POZ domain-containing protein At1g50280, 1 protein
- F-box protein At1g55000, 1 protein
- BTB/POZ domain-containing protein At1g55760, 1 protein
- F-box protein At1g56610, 1 protein
- E3 ubiquitin-protein ligase At1g63170 (EC 2.3.2.27), 1 protein: S-ubiquitinyl-[E2 ubiquitin-conjugating enzyme]-L-cysteine + [acceptor protein]-L-lysine = [E2 ubiquitin-conjugating enzyme]-L-cysteine + N(6)-ubiquitinyl-[acceptor protein]-L-lysine.
- BTB/POZ domain-containing protein At1g63850, 1 protein
- E3 ubiquitin-protein ligase SINA-like 1 (EC 2.3.2.27), 1 protein: S-ubiquitinyl-[E2 ubiquitin-conjugating enzyme]-L-cysteine + [acceptor protein]-L-lysine = [E2 ubiquitin-conjugating enzyme]-L-cysteine + N(6)-ubiquitinyl-[acceptor protein]-L-lysine.
- E3 ubiquitin-protein ligase SINA-like 2 (EC 2.3.2.27), 1 protein: S-ubiquitinyl-[E2 ubiquitin-conjugating enzyme]-L-cysteine + [acceptor protein]-L-lysine = [E2 ubiquitin-conjugating enzyme]-L-cysteine + N(6)-ubiquitinyl-[acceptor protein]-L-lysine.
- E3 ubiquitin-protein ligase SINA-like 3 (EC 2.3.2.27), 1 protein: S-ubiquitinyl-[E2 ubiquitin-conjugating enzyme]-L-cysteine + [acceptor protein]-L-lysine = [E2 ubiquitin-conjugating enzyme]-L-cysteine + N(6)-ubiquitinyl-[acceptor protein]-L-lysine.
- E3 ubiquitin-protein ligase SINA-like 4 (EC 2.3.2.27), 1 protein: S-ubiquitinyl-[E2 ubiquitin-conjugating enzyme]-L-cysteine + [acceptor protein]-L-lysine = [E2 ubiquitin-conjugating enzyme]-L-cysteine + N(6)-ubiquitinyl-[acceptor protein]-L-lysine.
- E3 ubiquitin-protein ligase SINA-like 5 (EC 2.3.2.27), 1 protein: S-ubiquitinyl-[E2 ubiquitin-conjugating enzyme]-L-cysteine + [acceptor protein]-L-lysine = [E2 ubiquitin-conjugating enzyme]-L-cysteine + N(6)-ubiquitinyl-[acceptor protein]-L-lysine.
- F-box protein At1g67340, 1 protein
- BTB/POZ domain-containing protein At1g67900, 1 protein
- Zinc finger protein BRUTUS-like At1g74770, 1 protein
- BTB/POZ domain-containing protein At2g04740, 1 protein
- Putative BTB/POZ domain-containing protein At2g05330, 1 protein
- BTB/POZ domain-containing protein At2g24240, 1 protein
- BTB/POZ domain-containing protein At2g30600, 1 protein
- Putative BTB/POZ domain-containing protein At2g40440, 1 protein
- Putative BTB/POZ domain-containing protein At2g40450, 1 protein
- BTB/POZ domain-containing protein At2g46260, 1 protein
- E3 ubiquitin-protein ligase At3g02290 (EC 2.3.2.27), 1 protein: S-ubiquitinyl-[E2 ubiquitin-conjugating enzyme]-L-cysteine + [acceptor protein]-L-lysine = [E2 ubiquitin-conjugating enzyme]-L-cysteine + N(6)-ubiquitinyl-[acceptor protein]-L-lysine.
- BTB/POZ domain-containing protein At3g03510, 1 protein
- F-box/kelch-repeat protein At3g04660, 1 protein
- BTB/POZ domain-containing protein At3g05675, 1 protein
- BTB/POZ domain-containing protein At3g08570, 1 protein
- Putative BTB/POZ domain-containing protein At3g08660, 1 protein
- F-box/kelch-repeat protein At3g16740, 1 protein
- BTB/POZ domain-containing protein At3g19850, 1 protein
- E3 ubiquitin-protein ligase RING1-like (EC 2.3.2.27), 1 protein: S-ubiquitinyl-[E2 ubiquitin-conjugating enzyme]-L-cysteine + [acceptor protein]-L-lysine = [E2 ubiquitin-conjugating enzyme]-L-cysteine + N(6)-ubiquitinyl-[acceptor protein]-L-lysine.
- BTB/POZ domain-containing protein At3g22104, 1 protein
- Probable E3 ubiquitin protein ligase DRIPH (EC 2.3.2.27), 1 protein: S-ubiquitinyl-[E2 ubiquitin-conjugating enzyme]-L-cysteine + [acceptor protein]-L-lysine = [E2 ubiquitin-conjugating enzyme]-L-cysteine + N(6)-ubiquitinyl-[acceptor protein]-L-lysine.
- BTB/POZ domain-containing protein At3g26490, 1 protein
- Putative BTB/POZ domain-containing protein At3g29740, 1 protein
- BTB/POZ domain-containing protein At3g44820, 1 protein
- BTB/POZ domain-containing protein At3g49900, 1 protein
- Putative BTB/POZ domain-containing protein At3g49970, 1 protein
- BTB/POZ domain-containing protein At3g50780, 1 protein
- BTB/POZ domain-containing protein At3g50840, 1 protein
- BTB/POZ domain-containing protein At3g56230, 1 protein
- F-box protein At3g59000, 1 protein
- F-box/kelch-repeat protein At3g61590, 1 protein
- F-box protein At3g62230, 1 protein
- BTB/POZ domain-containing protein At4g01160, 1 protein
- Putative BTB/POZ domain-containing protein At4g04090, 1 protein
- BTB/POZ domain-containing protein At4g08455, 1 protein
- F-box protein At4g11590, 1 protein
- E3 ubiquitin-protein ligase At4g11680 (EC 2.3.2.27), 1 protein: S-ubiquitinyl-[E2 ubiquitin-conjugating enzyme]-L-cysteine + [acceptor protein]-L-lysine = [E2 ubiquitin-conjugating enzyme]-L-cysteine + N(6)-ubiquitinyl-[acceptor protein]-L-lysine.
- F-box protein At4g27050, 1 protein
- BTB/POZ domain-containing protein At4g30940, 1 protein
- F-box protein At4g35733, 1 protein
- F-box/kelch-repeat protein At4g38940, 1 protein
- F-box/kelch-repeat protein At4g39550, 1 protein
- BTB/POZ domain-containing protein At5g03250, 1 protein
- Putative BTB/POZ domain-containing protein At5g13600, 1 protein
- BTB/POZ domain-containing protein At5g17580, 1 protein
- Putative E3 ubiquitin-protein ligase SINA-like 6 (EC 2.3.2.27), 1 protein: S-ubiquitinyl-[E2 ubiquitin-conjugating enzyme]-L-cysteine + [acceptor protein]-L-lysine = [E2 ubiquitin-conjugating enzyme]-L-cysteine + N(6)-ubiquitinyl-[acceptor protein]-L-lysine.
- E3 ubiquitin-protein ligase SINA-like 7 (EC 2.3.2.27), 1 protein: S-ubiquitinyl-[E2 ubiquitin-conjugating enzyme]-L-cysteine + [acceptor protein]-L-lysine = [E2 ubiquitin-conjugating enzyme]-L-cysteine + N(6)-ubiquitinyl-[acceptor protein]-L-lysine.
- E3 ubiquitin-protein ligase SINA-like 8 (EC 2.3.2.27), 1 protein: S-ubiquitinyl-[E2 ubiquitin-conjugating enzyme]-L-cysteine + [acceptor protein]-L-lysine = [E2 ubiquitin-conjugating enzyme]-L-cysteine + N(6)-ubiquitinyl-[acceptor protein]-L-lysine.
- Putative E3 ubiquitin-protein ligase SINA-like 9 (EC 2.3.2.27), 1 protein: S-ubiquitinyl-[E2 ubiquitin-conjugating enzyme]-L-cysteine + [acceptor protein]-L-lysine = [E2 ubiquitin-conjugating enzyme]-L-cysteine + N(6)-ubiquitinyl-[acceptor protein]-L-lysine.
- E3 ubiquitin-protein ligase SINA-like 10 (EC 2.3.2.27), 1 protein: S-ubiquitinyl-[E2 ubiquitin-conjugating enzyme]-L-cysteine + [acceptor protein]-L-lysine = [E2 ubiquitin-conjugating enzyme]-L-cysteine + N(6)-ubiquitinyl-[acceptor protein]-L-lysine.
- BTB/POZ domain-containing protein At5g41330, 1 protein
- BTB/POZ domain-containing protein At5g47800, 1 protein
- BTB/POZ domain-containing protein At5g48130, 1 protein
- BTB/POZ domain-containing protein At5g48510, 1 protein
- BTB/POZ domain-containing protein At5g48800, 1 protein
- F-box protein At5g49610, 1 protein
- Transport inhibitor response 1-like protein, 1 protein
- BTB/POZ domain-containing protein At5g60050, 1 protein
- E3 ubiquitin-protein ligase SINA-like 11 (EC 2.3.2.27), 1 protein: S-ubiquitinyl-[E2 ubiquitin-conjugating enzyme]-L-cysteine + [acceptor protein]-L-lysine = [E2 ubiquitin-conjugating enzyme]-L-cysteine + N(6)-ubiquitinyl-[acceptor protein]-L-lysine.
- BTB/POZ domain-containing protein At5g66560, 1 protein
- E3 ubiquitin-protein ligase BIG BROTHER (EC 2.3.2.27), 1 protein: S-ubiquitinyl-[E2 ubiquitin-conjugating enzyme]-L-cysteine + [acceptor protein]-L-lysine = [E2 ubiquitin-conjugating enzyme]-L-cysteine + N(6)-ubiquitinyl-[acceptor protein]-L-lysine.
- E3 ubiquitin ligase BIG BROTHER-related (EC 2.3.2.27), 1 protein: S-ubiquitinyl-[E2 ubiquitin-conjugating enzyme]-L-cysteine + [acceptor protein]-L-lysine = [E2 ubiquitin-conjugating enzyme]-L-cysteine + N(6)-ubiquitinyl-[acceptor protein]-L-lysine.
- BTB/POZ and MATH domain-containing protein 1, 1 protein
- BTB/POZ and MATH domain-containing protein 2, 1 protein
- BTB/POZ and MATH domain-containing protein 3, 1 protein
- BTB/POZ and MATH domain-containing protein 4, 1 protein
- BTB/POZ and MATH domain-containing protein 5, 1 protein
- BTB/POZ and MATH domain-containing protein 6, 1 protein
- BRAP2 RING ZnF UBP domain-containing protein 1 (EC 2.3.2.27), 1 protein: S-ubiquitinyl-[E2 ubiquitin-conjugating enzyme]-L-cysteine + [acceptor protein]-L-lysine = [E2 ubiquitin-conjugating enzyme]-L-cysteine + N(6)-ubiquitinyl-[acceptor protein]-L-lysine.
- BRAP2 RING ZnF UBP domain-containing protein 2 (EC 2.3.2.27), 1 protein: S-ubiquitinyl-[E2 ubiquitin-conjugating enzyme]-L-cysteine + [acceptor protein]-L-lysine = [E2 ubiquitin-conjugating enzyme]-L-cysteine + N(6)-ubiquitinyl-[acceptor protein]-L-lysine.
- BTB/POZ and TAZ domain-containing protein 1, 1 protein
- BTB/POZ and TAZ domain-containing protein 2, 1 protein
- BTB/POZ and TAZ domain-containing protein 3, 1 protein
- BTB/POZ and TAZ domain-containing protein 4, 1 protein
- BTB/POZ and TAZ domain-containing protein 5, 1 protein
- Zinc finger protein BRUTUS, 1 protein
- Cell division cycle 20.1, cofactor of APC complex, 1 protein
- Cell division cycle 20.2, cofactor of APC complex, 1 protein
- Cell division cycle 20.3, cofactor of APC complex, 1 protein
- Cell division cycle 20.4, cofactor of APC complex, 1 protein
- Cell division cycle 20.5, cofactor of APC complex, 1 protein
- Cell division cycle 20.6, cofactor of APC complex, 1 protein
- Cell division cycle protein 27 homolog A, 1 protein
- Cell division cycle protein 27 homolog B, 1 protein
- E3 ubiquitin-protein ligase CIP8 (EC 2.3.2.27), 1 protein: S-ubiquitinyl-[E2 ubiquitin-conjugating enzyme]-L-cysteine + [acceptor protein]-L-lysine = [E2 ubiquitin-conjugating enzyme]-L-cysteine + N(6)-ubiquitinyl-[acceptor protein]-L-lysine.
- Coronatine-insensitive protein 1, 1 protein
- F-box protein CPR1, 1 protein
- E3 ubiquitin-protein ligase CSU1 (EC 2.3.2.27), 1 protein: S-ubiquitinyl-[E2 ubiquitin-conjugating enzyme]-L-cysteine + [acceptor protein]-L-lysine = [E2 ubiquitin-conjugating enzyme]-L-cysteine + N(6)-ubiquitinyl-[acceptor protein]-L-lysine.
- Cullin-3B, 1 protein
- Peptidyl-prolyl cis-trans isomerase CYP65 (EC 2.3.2.27, 5.2.1.8), 1 protein: [protein]-peptidylproline (omega=180) = [protein]-peptidylproline (omega=0); S-ubiquitinyl-[E2 ubiquitin-conjugating enzyme]-L-cysteine + [acceptor protein]-L-lysine = [E2 ubiquitin-conjugating enzyme]-L-cysteine + N(6)-ubiquitinyl-[acceptor protein]-L-lysine.
- E3 ubiquitin-protein ligase DA2 (EC 2.3.2.27), 1 protein: S-ubiquitinyl-[E2 ubiquitin-conjugating enzyme]-L-cysteine + [acceptor protein]-L-lysine = [E2 ubiquitin-conjugating enzyme]-L-cysteine + N(6)-ubiquitinyl-[acceptor protein]-L-lysine.
- E3 ubiquitin-protein ligase DA2L (EC 2.3.2.27), 1 protein: S-ubiquitinyl-[E2 ubiquitin-conjugating enzyme]-L-cysteine + [acceptor protein]-L-lysine = [E2 ubiquitin-conjugating enzyme]-L-cysteine + N(6)-ubiquitinyl-[acceptor protein]-L-lysine.
- DNA damage-binding protein 1a, 1 protein
- DNA damage-binding protein 1b, 1 protein
- Protein DAMAGED DNA-BINDING 2, 1 protein
- F-box protein DOR, 1 protein
- BTB/POZ domain-containing protein DOT3, 1 protein
- E3 ubiquitin protein ligase DRIP1 (EC 2.3.2.27), 1 protein: S-ubiquitinyl-[E2 ubiquitin-conjugating enzyme]-L-cysteine + [acceptor protein]-L-lysine = [E2 ubiquitin-conjugating enzyme]-L-cysteine + N(6)-ubiquitinyl-[acceptor protein]-L-lysine.
- E3 ubiquitin protein ligase DRIP2 (EC 2.3.2.27), 1 protein: S-ubiquitinyl-[E2 ubiquitin-conjugating enzyme]-L-cysteine + [acceptor protein]-L-lysine = [E2 ubiquitin-conjugating enzyme]-L-cysteine + N(6)-ubiquitinyl-[acceptor protein]-L-lysine.
- E3 ubiquitin-protein ligase RDUF2 (EC 2.3.2.27), 1 protein: S-ubiquitinyl-[E2 ubiquitin-conjugating enzyme]-L-cysteine + [acceptor protein]-L-lysine = [E2 ubiquitin-conjugating enzyme]-L-cysteine + N(6)-ubiquitinyl-[acceptor protein]-L-lysine.
- WD repeat-containing protein DWA2, 1 protein
- Protein ENDOPLASMIC RETICULUM-ARRESTED PEN3, 1 protein
- EIN3-binding F-box protein 1, 1 protein
- EIN3-binding F-box protein 2, 1 protein
- Phytochrome A-associated F-box protein, 1 protein
- ETO1-like protein 1, 1 protein
- ETO1-like protein 2, 1 protein
- Ethylene-overproduction protein 1, 1 protein
- BTB/POZ domain-containing protein FBL11, 1 protein
- F-box/LRR-repeat protein 17, 1 protein
- F-box protein FBW2, 1 protein
- F-box protein FBX14, 1 protein
- FH protein interacting protein FIP2, 1 protein
- Transmembrane E3 ubiquitin-protein ligase FLY1 (EC 2.3.2.27), 1 protein: S-ubiquitinyl-[E2 ubiquitin-conjugating enzyme]-L-cysteine + [acceptor protein]-L-lysine = [E2 ubiquitin-conjugating enzyme]-L-cysteine + N(6)-ubiquitinyl-[acceptor protein]-L-lysine.
- Transmembrane E3 ubiquitin-protein ligase FLY2 (EC 2.3.2.27), 1 protein: S-ubiquitinyl-[E2 ubiquitin-conjugating enzyme]-L-cysteine + [acceptor protein]-L-lysine = [E2 ubiquitin-conjugating enzyme]-L-cysteine + N(6)-ubiquitinyl-[acceptor protein]-L-lysine.
- Protein FIZZY-RELATED 1, 1 protein
- Protein FIZZY-RELATED 2, 1 protein
- Protein FIZZY-RELATED 3, 1 protein
- GRR1-like protein 1, 1 protein
- E3 ubiquitin-protein ligase HOS1 (EC 2.3.2.27), 1 protein: S-ubiquitinyl-[E2 ubiquitin-conjugating enzyme]-L-cysteine + [acceptor protein]-L-lysine = [E2 ubiquitin-conjugating enzyme]-L-cysteine + N(6)-ubiquitinyl-[acceptor protein]-L-lysine.
- ERAD-associated E3 ubiquitin-protein ligase HRD1A (EC 2.3.2.27), 1 protein: S-ubiquitinyl-[E2 ubiquitin-conjugating enzyme]-L-cysteine + [acceptor protein]-L-lysine = [E2 ubiquitin-conjugating enzyme]-L-cysteine + N(6)-ubiquitinyl-[acceptor protein]-L-lysine.
- ERAD-associated E3 ubiquitin-protein ligase HRD1B (EC 2.3.2.27), 1 protein: S-ubiquitinyl-[E2 ubiquitin-conjugating enzyme]-L-cysteine + [acceptor protein]-L-lysine = [E2 ubiquitin-conjugating enzyme]-L-cysteine + N(6)-ubiquitinyl-[acceptor protein]-L-lysine.
- Protein HEAT STRESS TOLERANT DWD 1, 1 protein
- E3 ubiquitin-protein ligase KEG (EC 2.3.2.27, 2.7.11.1), 1 protein: L-seryl-[protein] + ATP = O-phospho-L-seryl-[protein] + ADP + H(+); L-threonyl-[protein] + ATP = O-phospho-L-threonyl-[protein] + ADP + H(+); S-ubiquitinyl-[E2 ubiquitin-conjugating enzyme]-L-cysteine + [acceptor protein]-L-lysine = [E2 ubiquitin-conjugating enzyme]-L-cysteine + N(6)-ubiquitinyl-[acceptor protein]-L-lysine.
- Probable E3 ubiquitin-protein ligase LOG2 (EC 2.3.2.27), 1 protein: S-ubiquitinyl-[E2 ubiquitin-conjugating enzyme]-L-cysteine + [acceptor protein]-L-lysine = [E2 ubiquitin-conjugating enzyme]-L-cysteine + N(6)-ubiquitinyl-[acceptor protein]-L-lysine.
- Probable E3 ubiquitin-protein ligase LUL1 (EC 2.3.2.27), 1 protein: S-ubiquitinyl-[E2 ubiquitin-conjugating enzyme]-L-cysteine + [acceptor protein]-L-lysine = [E2 ubiquitin-conjugating enzyme]-L-cysteine + N(6)-ubiquitinyl-[acceptor protein]-L-lysine.
- Probable E3 ubiquitin-protein ligase LUL2 (EC 2.3.2.27), 1 protein: S-ubiquitinyl-[E2 ubiquitin-conjugating enzyme]-L-cysteine + [acceptor protein]-L-lysine = [E2 ubiquitin-conjugating enzyme]-L-cysteine + N(6)-ubiquitinyl-[acceptor protein]-L-lysine.
- Probable E3 ubiquitin-protein ligase LUL3 (EC 2.3.2.27), 1 protein: S-ubiquitinyl-[E2 ubiquitin-conjugating enzyme]-L-cysteine + [acceptor protein]-L-lysine = [E2 ubiquitin-conjugating enzyme]-L-cysteine + N(6)-ubiquitinyl-[acceptor protein]-L-lysine.
- Probable E3 ubiquitin-protein ligase LUL4 (EC 2.3.2.27), 1 protein: S-ubiquitinyl-[E2 ubiquitin-conjugating enzyme]-L-cysteine + [acceptor protein]-L-lysine = [E2 ubiquitin-conjugating enzyme]-L-cysteine + N(6)-ubiquitinyl-[acceptor protein]-L-lysine.
- F-box protein MAX2, 1 protein
- E3 ubiquitin-protein ligase MBR1 (EC 2.3.2.27), 1 protein: S-ubiquitinyl-[E2 ubiquitin-conjugating enzyme]-L-cysteine + [acceptor protein]-L-lysine = [E2 ubiquitin-conjugating enzyme]-L-cysteine + N(6)-ubiquitinyl-[acceptor protein]-L-lysine.
- E3 ubiquitin-protein ligase MBR2 (EC 2.3.2.27), 1 protein: S-ubiquitinyl-[E2 ubiquitin-conjugating enzyme]-L-cysteine + [acceptor protein]-L-lysine = [E2 ubiquitin-conjugating enzyme]-L-cysteine + N(6)-ubiquitinyl-[acceptor protein]-L-lysine.
- E3 ubiquitin-protein ligase MIEL1 (EC 2.3.2.27), 1 protein: S-ubiquitinyl-[E2 ubiquitin-conjugating enzyme]-L-cysteine + [acceptor protein]-L-lysine = [E2 ubiquitin-conjugating enzyme]-L-cysteine + N(6)-ubiquitinyl-[acceptor protein]-L-lysine.
- NF-X1-type zinc finger protein NFXL1 (EC 2.3.2.-), 1 protein
- NF-X1-type zinc finger protein NFXL2 (EC 2.3.2.-), 1 protein
- E3 ubiquitin-protein ligase NLA (EC 2.3.2.27), 1 protein: S-ubiquitinyl-[E2 ubiquitin-conjugating enzyme]-L-cysteine + [acceptor protein]-L-lysine = [E2 ubiquitin-conjugating enzyme]-L-cysteine + N(6)-ubiquitinyl-[acceptor protein]-L-lysine.
- Regulatory protein NPR1, 1 protein
- Regulatory protein NPR2, 1 protein
- Regulatory protein NPR3, 1 protein
- Regulatory protein NPR4, 1 protein
- Regulatory protein NPR5, 1 protein
- Regulatory protein NPR6, 1 protein
- Phototropic-responsive NPH3 family protein NPY1, 1 protein
- Phototropic-responsive NPH3 family protein NPY2, 1 protein
- Phototropic-responsive NPH3 family protein NPY3, 1 protein
- Phototropic-responsive NPH3 family protein NPY4, 1 protein
- Phototropic-responsive NPH3 family protein NPY5, 1 protein
- E3 ubiquitin-protein ligase ORTHRUS 1 (EC 2.3.2.27), 1 protein: S-ubiquitinyl-[E2 ubiquitin-conjugating enzyme]-L-cysteine + [acceptor protein]-L-lysine = [E2 ubiquitin-conjugating enzyme]-L-cysteine + N(6)-ubiquitinyl-[acceptor protein]-L-lysine.
- E3 ubiquitin-protein ligase ORTHRUS 2 (EC 2.3.2.27), 1 protein: S-ubiquitinyl-[E2 ubiquitin-conjugating enzyme]-L-cysteine + [acceptor protein]-L-lysine = [E2 ubiquitin-conjugating enzyme]-L-cysteine + N(6)-ubiquitinyl-[acceptor protein]-L-lysine.
- E3 ubiquitin-protein ligase ORTHRUS 3 (EC 2.3.2.27), 1 protein: S-ubiquitinyl-[E2 ubiquitin-conjugating enzyme]-L-cysteine + [acceptor protein]-L-lysine = [E2 ubiquitin-conjugating enzyme]-L-cysteine + N(6)-ubiquitinyl-[acceptor protein]-L-lysine.
- Putative E3 ubiquitin-protein ligase ORTHRUS 4 (EC 2.3.2.27), 1 protein: S-ubiquitinyl-[E2 ubiquitin-conjugating enzyme]-L-cysteine + [acceptor protein]-L-lysine = [E2 ubiquitin-conjugating enzyme]-L-cysteine + N(6)-ubiquitinyl-[acceptor protein]-L-lysine.
- E3 ubiquitin-protein ligase ORTHRUS 5 (EC 2.3.2.27), 1 protein: S-ubiquitinyl-[E2 ubiquitin-conjugating enzyme]-L-cysteine + [acceptor protein]-L-lysine = [E2 ubiquitin-conjugating enzyme]-L-cysteine + N(6)-ubiquitinyl-[acceptor protein]-L-lysine.
- E3 ubiquitin-protein ligase ORTHRUS-LIKE 1 (EC 2.3.2.27), 1 protein: S-ubiquitinyl-[E2 ubiquitin-conjugating enzyme]-L-cysteine + [acceptor protein]-L-lysine = [E2 ubiquitin-conjugating enzyme]-L-cysteine + N(6)-ubiquitinyl-[acceptor protein]-L-lysine.
- Peroxisome biogenesis protein 12, 1 protein
- Peroxisome biogenesis protein 2 (EC 2.3.2.36), 1 protein: [E2 ubiquitin-conjugating enzyme]-S-ubiquitinyl-L-cysteine + [acceptor protein]-L-cysteine = [E2 ubiquitin-conjugating enzyme]-L-cysteine + [acceptor protein]-S-ubiquitinyl-L-cysteine.
- BTB/POZ domain-containing protein POB1, 1 protein
- F-box protein PP2-A11, 1 protein
- F-box protein PP2-A13, 1 protein
- F-box protein PP2-A14, 1 protein
- F-box protein PP2-B1, 1 protein
- F-box protein PP2-B10, 1 protein
- F-box protein PP2-B11, 1 protein
- Protein pleiotropic regulatory locus 1, 1 protein
- BTB/POZ domain-containing protein At2g13690, 1 protein
- Pre-mRNA-processing factor 19 homolog 1 (EC 2.3.2.-), 1 protein
- Pre-mRNA-processing factor 19 homolog 2 (EC 2.3.2.27), 1 protein: S-ubiquitinyl-[E2 ubiquitin-conjugating enzyme]-L-cysteine + [acceptor protein]-L-lysine = [E2 ubiquitin-conjugating enzyme]-L-cysteine + N(6)-ubiquitinyl-[acceptor protein]-L-lysine.
- E3 ubiquitin-protein ligase PRT1 (EC 2.3.2.27), 1 protein: S-ubiquitinyl-[E2 ubiquitin-conjugating enzyme]-L-cysteine + [acceptor protein]-L-lysine = [E2 ubiquitin-conjugating enzyme]-L-cysteine + N(6)-ubiquitinyl-[acceptor protein]-L-lysine.
- E3 ubiquitin-protein ligase PRT6 (EC 2.3.2.27), 1 protein: S-ubiquitinyl-[E2 ubiquitin-conjugating enzyme]-L-cysteine + [acceptor protein]-L-lysine = [E2 ubiquitin-conjugating enzyme]-L-cysteine + N(6)-ubiquitinyl-[acceptor protein]-L-lysine.
- Probable ubiquitin conjugation factor E4 (EC 2.3.2.27), 1 protein: S-ubiquitinyl-[E2 ubiquitin-conjugating enzyme]-L-cysteine + [acceptor protein]-L-lysine = [E2 ubiquitin-conjugating enzyme]-L-cysteine + N(6)-ubiquitinyl-[acceptor protein]-L-lysine.
- U-box domain-containing protein 10 (EC 2.3.2.27), 1 protein: S-ubiquitinyl-[E2 ubiquitin-conjugating enzyme]-L-cysteine + [acceptor protein]-L-lysine = [E2 ubiquitin-conjugating enzyme]-L-cysteine + N(6)-ubiquitinyl-[acceptor protein]-L-lysine.
- U-box domain-containing protein 11 (EC 2.3.2.27), 1 protein: S-ubiquitinyl-[E2 ubiquitin-conjugating enzyme]-L-cysteine + [acceptor protein]-L-lysine = [E2 ubiquitin-conjugating enzyme]-L-cysteine + N(6)-ubiquitinyl-[acceptor protein]-L-lysine.
- U-box domain-containing protein 13 (EC 2.3.2.27), 1 protein: S-ubiquitinyl-[E2 ubiquitin-conjugating enzyme]-L-cysteine + [acceptor protein]-L-lysine = [E2 ubiquitin-conjugating enzyme]-L-cysteine + N(6)-ubiquitinyl-[acceptor protein]-L-lysine.
- U-box domain-containing protein 14 (EC 2.3.2.27), 1 protein: S-ubiquitinyl-[E2 ubiquitin-conjugating enzyme]-L-cysteine + [acceptor protein]-L-lysine = [E2 ubiquitin-conjugating enzyme]-L-cysteine + N(6)-ubiquitinyl-[acceptor protein]-L-lysine.
- U-box domain-containing protein 15 (EC 2.3.2.27), 1 protein: S-ubiquitinyl-[E2 ubiquitin-conjugating enzyme]-L-cysteine + [acceptor protein]-L-lysine = [E2 ubiquitin-conjugating enzyme]-L-cysteine + N(6)-ubiquitinyl-[acceptor protein]-L-lysine.
- U-box domain-containing protein 16 (EC 2.3.2.27), 1 protein: S-ubiquitinyl-[E2 ubiquitin-conjugating enzyme]-L-cysteine + [acceptor protein]-L-lysine = [E2 ubiquitin-conjugating enzyme]-L-cysteine + N(6)-ubiquitinyl-[acceptor protein]-L-lysine.
- U-box domain-containing protein 17 (EC 2.3.2.27), 1 protein: S-ubiquitinyl-[E2 ubiquitin-conjugating enzyme]-L-cysteine + [acceptor protein]-L-lysine = [E2 ubiquitin-conjugating enzyme]-L-cysteine + N(6)-ubiquitinyl-[acceptor protein]-L-lysine.
